Class: transporter

Ligands:
1. compound 18n [PMID: 34382802] (inhibitor, inhibition; pIC50 9.0; human; PMID 34382802)

Target: Monocarboxylate transporter 4
Family: SLC16 family of monocarboxylate transporters
Genes: human SLC16A3; mouse Slc16a3; rat Slc16a3